A biochemical reaction

## Equation
Etiocholanolone + NAD+ <=> 5beta-Androstane-3,17-dione + NADH + H+

## Compounds
* NAD+ (C00003, C21H28N7O14P2)
* NADH (C00004, C21H29N7O14P2)
* H+ (C00080, H)
* 5beta-Androstane-3,17-dione (C03772, C19H28O2)
* Etiocholanolone (C04373, C19H30O2)

## Substrate-product pairs
* NAD+ / NADH (RC00001)
* 5beta-Androstane-3,17-dione / Etiocholanolone (RC00144)

## Pathways
* Steroid hormone biosynthesis (map00140)

Name of this reaction: 3alpha-hydroxy-5beta-androstan-17-one:NAD+ oxidoreductase (B-specific)
KEGG reaction R04309

## Enzymes
* 3alpha-hydroxy-5beta-androstane-17-one 3alpha-dehydrogenase (EC 1.1.1.152)
* 3alpha-hydroxysteroid 3-dehydrogenase (Si-specific) (EC 1.1.1.50)

## Orthologs
* 3alpha-hydroxysteroid 3-dehydrogenase / chlordecone reductase (AKR1C4, K00037): human AKR1C4

## Cross-references
* RHEA: 10359
